# T-box(Leu) regulon

Organism: Bacillus subtilis subsp. subtilis str. 168
Source: RegPrecise 3
Regulator type: RNA regulatory element
Size: 9 genes in 3 operons
Method: comparative genomics reconstruction; positions are relative to the first gene's start codon

Regulated operons:
- leuS. Element: GATAAGAACAATGAA... at -325 (score 143). Genes: leuS (BSU30320): Leucyl-tRNA synthetase (EC 6.1.1.4).
- ilvB-ilvH-ilvC-leuA-leuB-leuC-leuD. Element: ATGAAAAGCGCAGAT... at -369 (score 111.8). Genes: ilvB (BSU28310): Acetolactate synthase large subunit (EC 2.2.1.6); ilvH (BSU28300): Acetolactate synthase small subunit (EC 2.2.1.6); ilvC (BSU28290): Ketol-acid reductoisomerase (EC 1.1.1.86); leuA (BSU28280): 2-isopropylmalate synthase (EC 2.3.3.13); leuB (BSU28270): 3-isopropylmalate dehydrogenase (EC 1.1.1.85); leuC (BSU28260): 3-isopropylmalate dehydratase large subunit (EC 4.2.1.33); leuD (BSU28250): 3-isopropylmalate dehydratase small subunit (EC 4.2.1.33).
- yvbW. Element: CTAAAACACATAGAT... at -305 (score 117.9). Genes: yvbW (BSU34010): Amino acid permease.

Biological process: Amino acid metabolism
Effector: Leu-tRNA
Regulator family: RF00230
Regulog: T-box(Leu) - Bacillales
